Caption: Schematic pathway of prostanoids formation and actions. PGs protect neurons via receptors coupled to Gs in a cAMP-dependent manner. AA: arachidonic acid, AC: adenylate cyclase, COX: cyclooxygenase, DP: PGD2 receptor, EP: PGE2α receptor, FP: PGP2α receptor, Gi: inhibitory GTP-binding protein, Gq: GTP-binding protein stimulating PLC, Gs: stimulatory GTP-binding protein, IP: PGI2 receptor, PG: prostaglandin, PGDS: PGD2α synthase, PGES: PGE2 synthase, PGFS: PGF2α synthase, PGIS: PGI2 synthase, PL: phsopholipid, PLA2: Phospholipase A2, PLC: phospholipase C, TP: TXA2 receptor, TXA2: thromboxane A2, TXAS: TXA2 synthase.
Paper: Cerebral Arachidonate Cascade in Dementia: Alzheimer’s Disease and Vascular Dementia. Tatsurou Yagami. Curr Neuropharmacol. 2006 Jan;4(1):87-100. PMC2430680, F4
Pathway figure: Schematic pathway of prostanoids formation and actions
